NECTIN2 (poliovirus receptor-related 2 (herpesvirus entry mediator B))
Signalling relations curated in SPIKE. Organism: Homo sapiens.

Member of: NECTINs (family)
Interacts with: MDFI (IP) [PMID 16189514, 16713569]; ATP5MF (IP) [PMID 16169070]; AFDN [PMID 10225955]